ipsdienol synthase
Rhea reaction RHEA:24220

Enzyme classification: EC 1.14.14.31, ipsdienol synthase
Equation: beta-myrcene + reduced [NADPH--hemoprotein reductase] + O2 = (4R)-ipsdienol + oxidized [NADPH--hemoprotein reductase] + H2O + H(+)
Left side:
- beta-myrcene [β-myrcene]: CHEBI:17221; formula C10H16, charge 0; SMILES C=CC(=C)CCC=C(C)C
- reduced [NADPH--hemoprotein reductase]: GENERIC:11964; reactive part FMNH2 (CHEBI:57618)
- O2 [dioxygen]: CHEBI:15379; formula O2, charge 0; SMILES O=O
Right side:
- (4R)-ipsdienol: CHEBI:84970; formula C10H16O, charge 0; SMILES C=CC(=C)C[C@@H](O)C=C(C)C
- oxidized [NADPH--hemoprotein reductase]: GENERIC:11965; reactive part FMN (CHEBI:58210)
- H2O [water]: CHEBI:15377; formula H2O, charge 0; SMILES O
- H(+) [hydron]: CHEBI:15378; formula H, charge 1; SMILES [H+]
Reaction SMILES (left to right): C=CC(=C)CCC=C(C)C.CC1=C(C)C=C2C(=C1)NC1=C(NC(=O)NC1=O)N2C[C@H](O)[C@H](O)[C@H](O)COP(=O)([O-])[O-].O=O>>C=CC(=C)C[C@@H](O)C=C(C)C.CC1=C(C)C=C2C(=C1)/N=C1/C(=O)[N-]C(=O)N=C1N2C[C@H](O)[C@H](O)[C@H](O)COP(=O)([O-])[O-].[H]O[H].[H+]
Status: approved, chemically balanced.
Cross-references: MetaCyc RXN-15040; KEGG R11055

Literature: PMID:23376633, PMID:17046597
